Organism: Homo sapiens

Regulation collected from pathway and interaction resources:
- [this complex] complex activates [this complex] [SIGNOR; PMID 11171104, 17728241]
- STK11 (Serine/threonine-protein kinase STK11) activates [this complex] [SIGNOR; PMID 14614828, 14976552]
- ATG13+RB1CC1+ULK1 complex inhibits [this complex] [SIGNOR; PMID 21460634]
- CAMK2B (Calcium/calmodulin-dependent protein kinase type II subunit beta) activates [this complex] [SIGNOR; PMID 15980064]
- CAMKK2 (Calcium/calmodulin-dependent protein kinase kinase 2) activates [this complex] [SIGNOR; PMID 15980064]
- PRKACA (cAMP-dependent protein kinase catalytic subunit alpha) inhibits [this complex] [SIGNOR; PMID 17023420]
- TMIGD2 (Transmembrane and immunoglobulin domain-containing protein 2) activates [this complex] [SIGNOR; PMID 32978258]
- ULK1 (Serine/threonine-protein kinase ULK1) inhibits [this complex] [SIGNOR; PMID 21460634]
- ULK2 (Serine/threonine-protein kinase ULK2) inhibits [this complex] [SIGNOR; PMID 21460634]

Intercellular roles and location: intracellular, receptor

Target: PRKAA1+PRKAA2+PRKAB1+PRKAB2+PRKAG1+PRKAG2+PRKAG3
Identifier: complex of O43741_P54619_P54646_Q13131_Q9UGI9_Q9UGJ0_Q9Y478